Proprotein convertase subtilisin/kexin type 6 (gene PCSK6, UniProt P29122, HMDBP01820, locus 15q26.3); also called Paired basic amino acid cleaving enzyme 4, SPC4, Subtilisin-like proprotein convertase 4, Subtilisin/kexin-like protease PACE4

Organism: Homo sapiens
EC: 3.4.21.-
Location: Isoform PACE4B:Secreted
General function: Involved in serine-type endopeptidase activity
Specific function: Likely to represent an endoprotease activity within the constitutive secretory pathway, with unique restricted distribution in both neuroendocrine and non-neuroendocrine tissues and capable of cleavage at the RX(K/R)R consensus motif
Domains: P_proprotein (PF01483), Peptidase_S8 (PF00082), PLAC (PF08686)

Associated metabolites
Calcium

Gene Ontology
Function: catalytic activity; hydrolase activity; peptidase activity, acting on l-amino acid peptides; serine-type endopeptidase activity; endopeptidase activity; peptidase activity
Process: macromolecule metabolic process; proteolysis; metabolic process; protein metabolic process

References
PMID 1741956, PMID 8179631, PMID 7980617, PMID 9192737, PMID 9378725, PMID 8906861, PMID 10215603, PMID 9738469